Regulated entity: MGluR
Type: protein family
Organism: Homo sapiens
Identifier: SIGNOR-PF55
Members: GRM8, GRM6, GRM5, GRM1, GRM2, GRM7, GRM3, GRM4

Curated causal relations that act on it:
- (1R,4S,5S,6S)-4-amino-2,2-dioxo-2$l^{6}-thiabicyclo[3.1.0]hexane-4,6-dicarboxylic acid (chemical) up-regulates MGluR (protein family) by chemical activation.
  Evidence (Other; Homo sapiens; Selleck|inferred from family member)
- ADX-47273 (chemical) up-regulates MGluR (protein family) by chemical activation.
  Evidence (Other; Homo sapiens; Selleck|inferred from family member)
- glutamic acid (small molecule) up-regulates the activity of MGluR (protein family) by chemical activation.
  Evidence (PMID 25042998; Homo sapiens): Metabotropic glutamate receptors are class C G-protein-coupled receptors which respond to the neurotransmitter glutamate
- PRKCA (Protein kinase C alpha type) up-regulates the activity of MGluR (protein family) by phosphorylation.
  Evidence (PMID 15894802; in vitro; inferred from family member): Thus, we showed that it is phosphorylation of Ser-839, not Thr-840, that is absolutely required for the unique Ca2+ oscillations produced by mGluR5 activation. The Thr-840 residue is important only in that it is permissive for the PKC-dependent phosphorylation of Ser-839.
- PRKCB (Protein kinase C beta type) up-regulates the activity of MGluR (protein family) by phosphorylation.
  Evidence (PMID 15894802; in vitro; inferred from family member): Thus, we showed that it is phosphorylation of Ser-839, not Thr-840, that is absolutely required for the unique Ca2+ oscillations produced by mGluR5 activation. The Thr-840 residue is important only in that it is permissive for the PKC-dependent phosphorylation of Ser-839.
- PRKCD (Protein kinase C delta type) up-regulates the activity of MGluR (protein family) by phosphorylation.
  Evidence (PMID 15894802; in vitro; inferred from family member): Thus, we showed that it is phosphorylation of Ser-839, not Thr-840, that is absolutely required for the unique Ca2+ oscillations produced by mGluR5 activation. The Thr-840 residue is important only in that it is permissive for the PKC-dependent phosphorylation of Ser-839.
- PRKCE (Protein kinase C epsilon type) up-regulates the activity of MGluR (protein family) by phosphorylation.
  Evidence (PMID 15894802; in vitro; inferred from family member): Thus, we showed that it is phosphorylation of Ser-839, not Thr-840, that is absolutely required for the unique Ca2+ oscillations produced by mGluR5 activation. The Thr-840 residue is important only in that it is permissive for the PKC-dependent phosphorylation of Ser-839.
- PRKCG (Protein kinase C gamma type) up-regulates the activity of MGluR (protein family) by phosphorylation.
  Evidence (PMID 15894802; in vitro; inferred from family member): Thus, we showed that it is phosphorylation of Ser-839, not Thr-840, that is absolutely required for the unique Ca2+ oscillations produced by mGluR5 activation. The Thr-840 residue is important only in that it is permissive for the PKC-dependent phosphorylation of Ser-839.
- PRKCQ (Protein kinase C theta type) up-regulates the activity of MGluR (protein family) by phosphorylation.
  Evidence (PMID 15894802; in vitro; inferred from family member): Thus, we showed that it is phosphorylation of Ser-839, not Thr-840, that is absolutely required for the unique Ca2+ oscillations produced by mGluR5 activation. The Thr-840 residue is important only in that it is permissive for the PKC-dependent phosphorylation of Ser-839.
- PRKCZ (Protein kinase C zeta type) up-regulates the activity of MGluR (protein family) by phosphorylation.
  Evidence (PMID 15894802; in vitro; inferred from family member): Thus, we showed that it is phosphorylation of Ser-839, not Thr-840, that is absolutely required for the unique Ca2+ oscillations produced by mGluR5 activation. The Thr-840 residue is important only in that it is permissive for the PKC-dependent phosphorylation of Ser-839.